Pathway figure: Xuanfei Baidu Decoction suppresses complement overactivation and ameliorates IgG immune complex-induced acute lung injury by inhibiting JAK2/STAT3/SOCS3 and NFKB signaling pathway
Paper: Xuanfei Baidu Decoction suppresses complement overactivation and ameliorates IgG immune complex-induced acute lung injury by inhibiting JAK2/STAT3/SOCS3 and NF-κB signaling pathway. Caixia Li, et al. Phytomedicine. 2023 Jan;109:154551-154551. PMC9678227, F9
Automatic matches of the figure's words to Homo sapiens gene names (unchecked): JAK2, STAT3, IL1B, SOCS3

Caption: Figure
